Organism: Saccharomyces cerevisiae
Category: Metabolite Pathway / Metabolic

Summary
L-alanine metabolized from pyruvate and glutamate reacting through a Alanine aminotransferase resulting in the release of a oxoglutaric acid and a alanine. Alanine is degraded by alanine aminotransferase to form pyruvic acid. Meanwhile, oxoglutaric acid is converted to L-glutamic acid also by alanine aminotransferase. Pyruvate is transported into mitochondria for further metabolism.

Steps
1. Oxoglutaric acid + L-Alanine <=> L-Glutamic acid + Pyruvic acid; catalyst: alanine aminotransferase (ALT1); EC 2.6.1.2
2. L-Glutamic acid + Pyruvic acid => Oxoglutaric acid + L-Alanine; catalyst: glutamate-pyruvate aminotransferase (BNA3); EC 2.6.1.2

Linked pathways
Glycolysis and Pyruvate Dehydrogenase (SMP0121135) via Pyruvic acid

Proteins
alanine aminotransferase (ALT1, P52893); Probable kynurenine--oxoglutarate transaminase BNA3 (BNA3, P47039)

Metabolites
L-Alanine; L-Glutamic acid; Oxoglutaric acid; Pyruvic acid

References
PMID 19396236, PMID 8641269, PMID 24374639, PMID 14562095, PMID 9169871, PMID 11502169

Pathway: L-Alanine Metabolism (SMP0002301, PW002373)